Pathway: L-phenylalanine degradation
Organism: Mesorhizobium japonicum (strain LMG 29417 / CECT 9101 / MAFF 303099) (Mesorhizobium loti (strain MAFF 303099))

Class: Amino-acid degradation

Sub-pathway: acetoacetate and fumarate from L-phenylalanine
Step 1 of 6: Phenylalanine-4-hydroxylase, gene phhA (mlr4831), UniProt Q98D72, EC 1.14.16.1
  (6R)-L-erythro-5,6,7,8-tetrahydrobiopterin + L-phenylalanine + O2 = (4aS,6R)-4a-hydroxy-L-erythro-5,6,7,8-tetrahydrobiopterin + L-tyrosine [RHEA:20273]
  Cofactors: Fe(2+)
Step 4 of 6: Homogentisate 1,2-dioxygenase, gene hmgA (mlr8303), UniProt Q983J4, EC 1.13.11.5
  homogentisate + O2 = 4-maleylacetoacetate + H(+) [RHEA:15449]
  Cofactors: Fe cation
  Function: Involved in the catabolism of homogentisate (2,5-dihydroxyphenylacetate or 2,5-OH-PhAc), a central intermediate in the degradation of phenylalanine and tyrosine. Catalyzes the oxidative ring cleavage of the aromatic ring of homogentisate to yield maleylacetoacetate.
  Evidence for the pathway: by sequence model
